An enzyme

## Reaction
* UDP-alpha-D-galactose + cyanidin = UDP + cyanidin 3-O-beta-D-galactoside

## Reactions in KEGG
* UDP-alpha-D-galactose + Cyanidin <=> UDP + Cyanidin 3-O-galactoside (R10240)

## Substrates
* UDP-alpha-D-galactose; cyanidin

## Products
* UDP; cyanidin 3-O-beta-D-galactoside

Name of this enzyme: cyanidin 3-O-galactosyltransferase
EC 2.4.1.294
Class: Transferases > Glycosyltransferases > Hexosyltransferases
Systematic name: UDP-alpha-D-galactose:cyanidin 3-O-galactosyltransferase
Also called: UDP-galactose:cyanidin galactosyltransferase

## Comment
* Isolated from the plant Daucus carota (Afghan cultivar carrot).

## History
* EC 2.4.1.294 created 2013

## References
* Rose A et al. Purification and characterization of glycosyltransferases involved in anthocyanin biosynthesis in cell-suspension cultures of Daucus carota L. Planta 198:397-403 (1996) PMID:8717136
